A KEGG ortholog group

[Functional classification]
  KEGG Orthology (KO) > Brite Hierarchies > Protein families: genetic information processing > Transfer RNA biogenesis
  Enzymes > 6. Ligases > 6.5  Forming phosphoric-ester bonds > 6.5.1  Ligases that form phosphoric-ester bonds (only sub-subclass identified to date) > 6.5.1.8  3'-phosphate/5'-hydroxy nucleic acid ligase
  Transfer RNA biogenesis > Eukaryotic type > tRNA spricing factors > tRNA splicing ligase complex
  Transfer RNA biogenesis > Prokaryotic type > tRNA spricing factors > tRNA splicing ligases

Name of this ortholog: tRNA-splicing ligase RtcB (3'-phosphate/5'-hydroxy nucleic acid ligase)
KEGG ortholog K14415
Symbol: RTCB, rtcB
EC: 6.5.1.8

[Genes in model organisms]
  Homo sapiens (human): RTCB
  Mus musculus (house mouse): Rtcb
  Drosophila melanogaster (fruit fly): RtcB
  Caenorhabditis elegans (nematode): rtcb-1
  Escherichia coli K-12 MG1655: rtcB
  Rattus norvegicus (rat): Rtcb
  Danio rerio (zebrafish): rtcb
  Mycobacterium tuberculosis H37Rv: Rv2631
  Pseudomonas aeruginosa PAO1: PA4583

[Cross-references]
  COG: COG1690

[References]
  Popow J et al. HSPC117 is the essential subunit of a human tRNA splicing ligase complex. Science 331:760-4 (2011) doi:10.1126/science.1197847
  Englert M et al. Archaeal 3'-phosphate RNA splicing ligase characterization identifies the missing component in tRNA maturation. Proc Natl Acad Sci U S A 108:1290-5 (2011) doi:10.1073/pnas.1018307108
  Tanaka N and Shuman S. RtcB is the RNA ligase component of an Escherichia coli RNA repair operon. J Biol Chem 286:7727-31 (2011) doi:10.1074/jbc.C111.219022
